Kinetic measurements of one enzymatic reaction
Lactobacillus reuteri: cob(I)yrinic acid a,c-diamide adenosyltransferase (EC 2.5.1.17).
  forward direction; recombinant; pH 8, 37 °C; Km(ATP) 2.2e-06 ± 1e-07 M, concentration(ATP) 1e-06 to 0.001 M, concentration(Cob(I)alamin) 1e-07 to 2e-05 M, kcat 0.026 ± 0.001 s^-1, kcat/Km(ATP) 1.2e+04 ± 1000 M^-1 s^-1
Lactobacillus reuteri: cob(I)yrinic acid a,c-diamide adenosyltransferase (EC 2.5.1.17), cobA (Q50EJ2). Source: Structural and functional analyses of the human-type corrinoid adenosyltransferase (PduO) from Lactobacillus reuteri (PMID 17988155).
  forward direction; rate law Ordered Bi Bi; recombinant; pH 8, 37 °C; Km(Cob(I)alamin) 1.3e-07 ± 1e-08 M, Km(ATP) 2.2e-06 ± 1e-07 M, kcat/Km(Cob(I)alamin) 1.8e+05 ± 2e+04 M^-1 s^-1, concentration(ATP) 1e-06 to 0.001 M, kcat/Km(ATP) 1.2e+04 ± 1000 M^-1 s^-1, kcat 0.024 to 0.026 s^-1, concentration(Cob(I)alamin) 1e-07 to 1e-05 M
  forward direction
Lactobacillus reuteri: cob(I)yrinic acid a,c-diamide adenosyltransferase (EC 2.5.1.17), cobA (Q50EJ2). Source: Residue Phe112 of the human-type corrinoid adenosyltransferase (PduO) enzyme of Lactobacillus reuteri is critical to the formation of the four-coordinate Co(II) corrinoid substrate and to the activity of the enzyme (PMID 19236001).
  forward direction
  forward direction; recombinant; pH 8, 37 °C; kcat/Km(Cob(I)alamin) 1.8e+05 ± 2e+04 M^-1 s^-1, Km(Cob(I)alamin) 1.3e-07 ± 1e-08 M, concentration(ATP) 1e-06 to 0.001 M, kcat 0.024 ± 0.001 s^-1, concentration(Cob(I)alamin) 1e-07 to 2e-05 M
Salmonella enterica: cob(I)yrinic acid a,c-diamide adenosyltransferase (EC 2.5.1.17). Source: Purification and Initial Characterization of the Salmonella enterica PduO ATP:Cob(I)alamin Adenosyltransferase (PMID 15547259).
  forward direction; rate law Michaelis-Menten; recombinant; pH 8, 37 °C; Km(ATP) 1.98e-05 M, concentration(Cob(I)alamin) 5e-05 M, concentration(ATP) 0 to 0.0002 M, kcat 0.1607 s^-1, Vmax 4.05e-06 mol s^-1 g^-1, concentration(unknown compound) 0.025 mg/ml
  forward direction; rate law Michaelis-Menten; recombinant; pH 8, 37 °C; concentration(ATP) 0.0004 M, concentration(Cob(I)alamin) 0 to 5e-05 M, Vmax 4.05e-06 mol s^-1 g^-1, Km(Cob(I)alamin) 4.5e-06 M, kcat 0.1607 s^-1, concentration(unknown compound) 0.025 mg/ml
  forward direction; rate law Michaelis-Menten; recombinant; pH 8, 37 °C; Vmax 7.533e-06 mol s^-1 g^-1, Km(Cob(I)alamin) 4.3e-06 M, kcat 0.1507 s^-1, concentration(Cob(I)alamin) 0 to 5e-05 M, concentration(unknown compound) 0.025 mg/ml, concentration(ATP) 0.0004 M
  forward direction; rate law Michaelis-Menten; recombinant; pH 8, 37 °C; concentration(unknown compound) 0.025 mg/ml, kcat 0.1507 s^-1, concentration(Cob(I)alamin) 5e-05 M, Km(ATP) 1.93e-05 M, concentration(ATP) 0 to 0.0002 M, Vmax 7.533e-06 mol s^-1 g^-1

Reaction: ATP + Cob(I)alamin <-> Triphosphate + Coenzyme B12 (SABIO-RK)